Regulon: PA2511 regulon
Organism: Pseudomonas aeruginosa PAO1
Source: Abasy Atlas
Regulator gene: transcriptional regulator

Activated targets (4):
- antA (PA2512), anthranilate dioxygenase large subunit: strong evidence
- PA2511, transcriptional regulator: strong evidence
- antC (PA2514), anthranilate dioxygenase reductase: strong evidence
- antB (PA2513), anthranilate dioxygenase small subunit: strong evidence
